Regulon: LexA regulon
Organism: Ruminococcus lactaris ATCC 29176
Source: RegPrecise 3
Regulator type: Transcription factor
Regulation mode: repressor
Size: 8 genes in 5 operons
Method: comparative genomics reconstruction; positions are relative to the first gene's start codon
Biological process: SOS response
Effector: DNA damage
Regulator family: LexA
Regulator locus tag: RUMLAC_00443
Regulog: LexA - Clostridia-3

Regulated operons:
Operon lexA
  Sites: GAGAACGTATGTTCAT at -170 (score 4.5); CCGAACAGATGTTTGT at -129 (score 5.1); TCGAACATATTTTCGC at -92 (score 5)
  lexA (RUMLAC_00443): SOS-response repressor and protease LexA (EC 3.4.21.88)
Operon recA-recX
  Site: ACGAACAACTGTTCGA at -32 (score 5.1)
  recA (RUMLAC_01907): Recombination protein A
  recX (RUMLAC_01908): regulatory protein RecX
Operon umuC-BACPEC_01776
  Site: AAGAACATACGTTCTA at -130 (score 5)
  umuC (RUMLAC_00163): DNA polymerase V involved in DNA-repair
  BACPEC_01776 (RUMLAC_00162): hypothetical protein
Operon COG4277-BACPEC_02112
  Site: GAGAACGTTTGTTCTA at -59 (score 4.6)
  COG4277 (RUMLAC_02126): Predicted DNA-binding protein with the Helix-hairpin-helix motif
  BACPEC_02112 (RUMLAC_02127): Uracil-DNA glycosylase, family 1
Operon PF01476
  Sites: GCGAAAATATGTTCGA at -118 (score 5); ACAAACATCTGTTCGG at -81 (score 5.1); ATGAACATACGTTCTC at -40 (score 4.5)
  PF01476 (RUMLAC_00444): Peptidoglycan-binding lysin domain
